Reflex, Biceps, Abnormal
Organism: Homo sapiens
Source: DisGeNet, disease

Members (5):
- ABAT, ATXN7, CHRNB2, PMP22, TTPA